Relations of Homo sapiens LHX6 in Comparative Toxicogenomics Database, through Pathway Commons
Gene-to-gene relations here were derived automatically, often by joining two papers through a shared chemical. They need not mean that one gene acts on the other.

LHX6 has its expression controlled by TGFB1 [PMID 30165855].
LHX6 is affected by 17beta-estradiol [PMID 30165855]; Aflatoxin B2 alpha [PMID 30157460]; Arsenic Trioxide [PMID 15761015]; BKM120 [PMID 36139627]; Resveratrol [PMID 23557933]; aflatoxin B1 [PMID 21641981]; aldehyde [PMID 25014914]; all-trans-retinoic acid [PMID 16000160, 33167477]; amosite asbestos [PMID 29626692]; arsenite(3-) [PMID 23974009]; atrazine [PMID 22378314]; benzo[a]pyrene [PMID 27901495, 30157460]; benzo[e]pyrene [PMID 30157460]; bisphenol A [PMID 31601247]; butanal [PMID 26079696]; cisplatin [PMID 27392435]; copper(II) sulfate [PMID 19549813]; crocidolite asbestos [PMID 29626692]; hydrogen peroxide [PMID 20044591]; menadione [PMID 20044591]; methapyrilene [PMID 30157460]; niclosamide [PMID 36318118]; pentanal [PMID 26079696]; propanal [PMID 26079696]; sodium arsenite [PMID 28589171].
LHX6 is affected by sotorasib [PMID 36139627]; temozolomide [PMID 31758290]; trametinib [PMID 36139627]; valproic acid [PMID 29154799].